Organism: Aromatoleum aromaticum (strain DSM 19018 / LMG 30748 / EbN1) (Azoarcus sp. (strain EbN1))

Member: 7-cyano-7-deazaguanine synthase, gene queC (AZOSEA14950), UniProt Q5P4Z2, EC 6.3.4.20
  7-carboxy-7-carbaguanine + NH4(+) + 2 ATP => 7-cyano-7-carbaguanine + 2 AMP + 2 diphosphate + 2 H(+) [RHEA:27982]
  7-carboxy-7-carbaguanine + ATP + H(+) => 7-carboxyadenylyl-7-carbaguanine + diphosphate [RHEA:85175]
  7-carboxyadenylyl-7-carbaguanine + NH4(+) => 7-amido-7-carbaguanine + AMP + 2 H(+) [RHEA:85179]
  7-amido-7-carbaguanine + ATP => 7-iminomethyladenylyl-7-carbaguanine + diphosphate [RHEA:85183]
  7-iminomethyladenylyl-7-carbaguanine => 7-cyano-7-carbaguanine + AMP + H(+) [RHEA:85187]
  Cofactors: Zn(2+)
  Evidence for the pathway: by sequence model

Pathway: 7-cyano-7-deazaguanine biosynthesis (purine metabolism) in Aromatoleum aromaticum (strain DSM 19018 / LMG 30748 / EbN1) (Azoarcus sp. (strain EbN1)).
